# neurotrophin
Organism: Homo sapiens
Source: Almen2009, functional category of intercellular communication
Parent category: receptor

Members (2):
- NTRK1, NTRK3